Caption: A working model on SH1-regulated hypocotyl elongation through modulating of the CsUVR8-mediated signaling pathway. Under UVB-free white light or monochromic lights, the plants will undergo photomorphogenesis mediated by phytochromes (Pr) or cryptochromes (Cry) via the CSCOP1/CsHY5 pathway. In -sensitive plants, the Sh1 gene has high level of expression. The abundant SH1 chromatin remodeler protein alters the accessibility of CsHY5 transcription factor to activate cell-elongation-related genes for hypocotyl elongation. inhibits Sh1 expression, reduces its abundance, and thus SH1 protein level, which allows increased CsHY5 expression and more binding to the promoter of cell-elongation-related genes to inactivate their expression, therefore hypocotyl elongation. In UVB-insensitive plants, the expression of sh1 is always low regardless of the light conditions resulting in a similar outcome as Sh1 under .
Paper: SHORT HYPOCOTYL1 Encodes a SMARCA3-Like Chromatin Remodeling Factor Regulating Elongation. Kailiang Bo, et al. Plant Physiol. 2016 Oct;172(2):1273-1292. PMC5047076, F10
Pathway figure: A working model on SH1-regulated hypocotyl elongation through modulating of the CsUVR8-mediated signaling pathway
